methylmercaptan
Mus musculus, Comparative Toxicogenomics Database, MeSH C005231

Interactions in context:
- SELENBP1 gene mutant form results in decreased metabolism of methylmercaptan (PMID 29255262)
